Preconditioned mesenchymal stem cells with high therapeutic potential in various pathologies
Cellular preconditioning and mesenchymal stem cell ferroptosis. Doaa Hussein Zineldeen, et al. World J Stem Cells. 2024 Feb 26;16(2). PMC10915960, F1

Preconditioned mesenchymal stem cells with high therapeutic potential in various pathologies. Cystathionine γ-lyase/H2S signaling pathway attenuates oxidative stress and alleviates ferroptosis. CAT: Cysteine aminotransferase; CBS: Cystathionine-β-synthase; CSE: Cystathionine γ-lyase; H2S: Hydrogen sulfide; MSCs: Mesenchymal stem cells

Candidate Homo sapiens genes, from OCR of the figure and alias matching: MSC, CBS, CAT
